Caption: Pathway display visualisation of significant changes in secondary metabolite abundances observed between COL2246 and ECU72 during the infestation cycle. Cells indicate time-points and were coloured according to their respective fold-change, green cell indicating significant accumulation of corresponding metabolite in susceptible variety COL2246 and pink cells representing significant increased levels of metabolites in resistant variety ECU72 respective COL2246
Paper: A metabolomics characterisation of natural variation in the resistance of cassava to whitefly. Laura Perez-Fons, et al. BMC Plant Biol. 2019;19:518. PMC6882011, F3
Pathway figure: Pathway display visualisation of significant changes in secondary metabolite abundances observed between COL2246 and ECU72 during the infestation cycle
